Pathway: alpha-ribazole biosynthesis
Organism: Rhodobacter capsulatus (strain ATCC BAA-309 / NBRC 16581 / SB1003)

Class: Nucleoside biosynthesis

Sub-pathway: alpha-ribazole from 5,6-dimethylbenzimidazole
Step 1 of 2: Nicotinate-nucleotide--dimethylbenzimidazole phosphoribosyltransferase, gene cobT (RCAP_rcc02058), UniProt D5AV20, EC 2.4.2.21
  5,6-dimethylbenzimidazole + nicotinate beta-D-ribonucleotide = alpha-ribazole 5'-phosphate + nicotinate + H(+) [RHEA:11196]
